Reaction catalysed:
- N-acetyl-alpha-D-muramate 1-phosphate + UDP + H(+) = UDP-N-acetyl-alpha-D-muramate + phosphate
Rhea reactions: N-acetyl-alpha-D-muramate 1-phosphate + UDP + H(+) = UDP-N-acetyl-alpha-D-muramate + phosphate (RHEA:53716)
Cofactors recorded on its proteins: Mg(2+) (4)
Pathways recorded on its proteins:
- Cell wall biogenesis; peptidoglycan recycling (4)

Swiss-Prot proteins (4 in 4 organisms):
- Caulobacter vibrioides (strain ATCC 19089 / CIP 103742 / CB 15) (Caulobacter crescentus): murU (Q9A2M1)
- Neisseria meningitidis serogroup B (strain ATCC BAA-335 / MC58): murU (Q9JXY0)
- Pseudomonas aeruginosa (strain ATCC 15692 / DSM 22644 / CIP 104116 / JCM 14847 / LMG 12228 / 1C / PRS 101 / PAO1): murU (Q9I5U0)
- Pseudomonas putida (strain ATCC 47054 / DSM 6125 / CFBP 8728 / NCIMB 11950 / KT2440): murU (Q88QT2)

This is EC 2.7.7.99, N-acetyl-alpha-D-muramate 1-phosphate uridylyltransferase.
Class: Transferases (EC 2.-.-.-) > Transferring phosphorus-containing groups (EC 2.7.-.-) > Nucleotidyltransferases (EC 2.7.7.-)
Comments:
- The enzyme, characterized from Pseudomonas species, participates in a peptidoglycan salvage pathway.
